Transcription factor: CTNNBIP1 (catenin beta interacting protein 1)
Species: Homo sapiens
Database: TRRUST v2
Content: regulatory links found by sentence-based text mining and checked by hand

Targets, direction not stated (3):
- GLI2 (GLI family zinc finger 2): PMID 19797115
- MMP14 (matrix metallopeptidase 14): PMID 14639622
- STMN2 (stathmin 2): PMID 16712787
